MNXR199978: reaction in the MetaNetX namespace

Reaction: CO2 + microcin c = microcin C intermediate 5
Mass and charge balanced.
EC numbers: 4.1.1

The same reaction in each source database:
- MetaCyc RXN-23330: microcin C intermediate 5 + H+ => microcin C + CO2
